Peptidoglycan recycling in Synechococcus sp. (strain CC9902)

Class: Cell wall biogenesis

Member: Anhydro-N-acetylmuramic acid kinase, gene anmK (Syncc9902_0378), UniProt Q3AZX9, EC 2.7.1.170
  1,6-anhydro-N-acetyl-beta-muramate + ATP + H2O = N-acetyl-D-muramate 6-phosphate + ADP + H(+) [RHEA:24952]
  Function: Catalyzes the specific phosphorylation of 1,6-anhydro-N-acetylmuramic acid (anhMurNAc) with the simultaneous cleavage of the 1,6-anhydro ring, generating MurNAc-6-P. Is required for the utilization of anhMurNAc either imported from the medium or derived from its own cell wall murein, and thus plays a role in cell wall recycling.
  Evidence for the pathway: by sequence model
